Pathway figure: Most potent small molecules capable of inhibiting Hh pathway with their mode of action
Paper: Design of Hedgehog pathway inhibitors for cancer treatment. Jitender Bariwal, et al. Med Res Rev. 2019 May;39(3):1137-1204. PMC6714585, FIGURE 21
Candidate Homo sapiens genes, from OCR of the figure and alias matching: SHH, SMO, PTCH1, GLI1, GLI2, SUFU

Caption: Most potent small molecules capable of inhibiting Hh pathway with their mode of action. Hh, Hedgehog; PKA, protein kinase; SMO, smoothened; Shh, Sonic Hedgehog; SuFu, suppressor of fused [Color figure can be viewed at wileyonlinelibrary.com]
